Relations of Homo sapiens NUP35 in Comparative Toxicogenomics Database, through Pathway Commons
Gene-to-gene relations here were derived automatically, often by joining two papers through a shared chemical. They need not mean that one gene acts on the other.

NUP35 has its expression controlled by FGF2 [PMID 37664457].
NUP35 has its state changed by OGA.
NUP35 is affected by 17beta-estradiol [PMID 31614463]; 2,3,7,8-tetrachlorodibenzodioxine [PMID 17555868, 21570461, 21632981, 22574217, 33387578]; FR900359 [PMID 37730182]; all-trans-retinoic acid [PMID 33167477]; aristolochic acid A [PMID 33212167]; atrazine [PMID 22378314]; benzo[a]pyrene diol epoxide I [PMID 19150397, 20382639]; bisphenol A [PMID 29275510, 34947998, 37567409]; cadmium atom [PMID 24376830]; caffeine [PMID 35688186]; calcitriol [PMID 21592394]; cisplatin [PMID 27392435]; coumarin [PMID 35688186]; coumestrol [PMID 19167446]; dicrotophos [PMID 28302478]; dioxygen [PMID 26516004]; enzyme inhibitor [PMID 23301498]; ethyl methanesulfonate [PMID 23649840]; ivermectin [PMID 32959892]; methyl methanesulfonate [PMID 23649840]; paracetamol [PMID 21420995]; pinosylvin [PMID 23333577]; quercetin [PMID 21632981]; testosterone [PMID 21592394].